luteolin glycosides biosynthesis

4 reactions in ModelSEED biochemistry, ordered through shared intermediates.

1. UDPglucose:5,7,3',4'-tetrahydroxyflavone 7-O-beta-D-glucosyltransferase (rxn02562): UDP-glucose + Luteolin <=> UDP + Luteolin 7-O-glucoside. EC 2.4.1.81
2. UDP-L-rhamnose:luteolin-7-O-beta-D-glucoside 2''-O-alpha-L-rhamnosyltransferase (rxn04644): UDP-L-rhamnose + Luteolin 7-O-glucoside => UDP + 2 H+ + Scolymoside. EC 2.4.1.236
3. flavone 7-O-beta-glucosyltransferase (rxn19706): Luteolin + UDP-GLUCOSE <=> UDP + Luteolin 7-O-glucoside. EC 2.4.1.81
4. unnamed reaction (rxn43036): UDP-glucose + Luteolin 7-O-glucoside => UDP + 2 H+ + luteolin-7-O-gentiobioside

Classes: Flavone Biosynthesis; Flavonoid Biosynthesis; Phenylpropanoid Derivative Biosynthesis; Secondary Metabolite Biosynthesis